Stim2 (MGI:MGI:2151156)
GO-CAM causal activity model. Organism: Mus musculus.

Other statements:
- Stim2 (located in membrane) [sequence alignment: PMID 11463338]